N-acetylneuraminate metabolism in Pan troglodytes (Chimpanzee)

Class: Amino-sugar metabolism

Member: Cytidine monophosphate-N-acetylneuraminic acid hydroxylase, gene CMAH, UniProt O97598, EC 1.14.18.2
  CMP-N-acetyl-beta-neuraminate + 2 Fe(II)-[cytochrome b5] + O2 + 2 H(+) = CMP-N-glycoloyl-beta-neuraminate + 2 Fe(III)-[cytochrome b5] + H2O [RHEA:16145]
  Cofactors: [2Fe-2S] cluster
  Location: Cytoplasm
  Function: Sialic acids are components of carbohydrate chains of glycoconjugates and are involved in cell-cell recognition and cell-pathogen interactions. Catalyzes the conversion of CMP-N-acetylneuraminic acid (CMP-Neu5Ac) into its hydroxylated derivative CMP-N-glycolylneuraminic acid (CMP-Neu5Gc), a sialic acid abundantly expressed at the surface of many cells.
